Pathway figure: Role of Dot1 in DNA damage checkpoint response and repair
Paper: The diverse functions of Dot1 and H3K79 methylation. Anh Tram Nguyen, et al. Genes Dev. 2011 Jul 1;25(13):1345-1358. PMC3134078, F4
Automatic matches of the figure's words to Homo sapiens gene names (unchecked): MRC1, CDC25B, ATM, NR1H2, CHEK2, FUS, RAD9A, ATR, CDC25A, TP53, CHEK1, CDC25C

Caption: Role of Dot1 in DNA damage checkpoint response and repair. The yeast proteins are shown, and the steps in which Dot1 has been implicated are marked by red stars. (A) In yeast, the PI-3 kinases Mec1/Ddc2 (human ATR/ATRIP) sense exposed ssDNA formed during repair of UV-, oxidative-, and alkylating-damaged DNA as well as resected DSBs. The sensor PI-3 kinase Tel (human ATM) recognizes blunt-end DSBs. After recognition and binding of sensor proteins to the site of DNA damage, mediator proteins such as Rad9, Dpb11, and Mrc1 are recruited and activated by phosphorylation. Dot1-mediated H3K79 methylation is required for the recruitment and activation of Rad9 and phosphorylation of the downstream transducer protein Rad53. Dot1 is also required for proper checkpoint function at both G1 and G2. (B) Several different DNA repair mechanisms can be used by the cell in response to different types of DNA damage. Damage by UV radiation can be repaired by NER, RR, and PRR. Loss of H3K79 methylation impairs all three pathways, resulting in hypersensitivity to UV damage. Damage by alkylating agents can be repaired by the BER pathway. In rare instances where the damage cannot be repaired, the error-prone TLS pathway can be activated to bypass the DNA lesion. It was demonstrated that Dot1 maintains DNA integrity by inhibiting TLS. Finally, IR, which generates DSBs, can be repaired by NHEJ. Alternatively, the DSBs can undergo 5′-to-3′ resection and be repaired by HR. Methylation of H3K79 and the subsequent recruitment of Rad9 are required for regulating resection. Additionally, H3K79 methylation is required for the recruitment of cohesin, which is important for maintaining chromosome structure and for efficient SCR to repair DSBs.
